L-tyrosine isonitrile desaturase/decarboxylase
KEGG ortholog K22874
Symbol: pvcB
EC: 1.14.20.9, 1.14.20.10

[Reactions catalysed]
- (2S)-3-(4-Hydroxyphenyl)-2-isocyanopropanoate + 2-Oxoglutarate + Oxygen <=> 4-[(E)-2-Isocyanoethenyl]phenol + Succinate + 2 CO2 + H2O (R12076)
- (2S)-3-(4-Hydroxyphenyl)-2-isocyanopropanoate + 2-Oxoglutarate + Oxygen <=> (2E)-3-(4-Hydroxyphenyl)-2-isocyanoprop-2-enoate + Succinate + CO2 + H2O (R12081)

[Pathways]
- Biosynthesis of various other secondary metabolites (map00997)
- Biosynthesis of secondary metabolites (map01110)

[Modules]
- Paerucumarin biosynthesis, tyrosine => paerucumarin (M01068)

[Functional classification]
- Enzymes > 1. Oxidoreductases > 1.14  Acting on paired donors, with incorporation or reduction of molecular oxygen > 1.14.20  With 2-oxoglutarate as one donor, and the other dehydrogenated > 1.14.20.9  L-tyrosine isonitrile desaturase
- Enzymes > 1. Oxidoreductases > 1.14  Acting on paired donors, with incorporation or reduction of molecular oxygen > 1.14.20  With 2-oxoglutarate as one donor, and the other dehydrogenated > 1.14.20.10  L-tyrosine isonitrile desaturase/decarboxylase

[Genes in model organisms]
- Pseudomonas aeruginosa PAO1: pvcB

[Cross-references]
- COG: COG2175

[References]
- Drake EJ and Gulick AM. Three-dimensional structures of Pseudomonas aeruginosa PvcA and PvcB, two proteins involved in the synthesis of 2-isocyano-6,7-dihydroxycoumarin. J Mol Biol 384:193-205 (2008) doi:10.1016/j.jmb.2008.09.027
- Crawford JM et al. Small molecule perimeter defense in entomopathogenic bacteria. Proc Natl Acad Sci U S A 109:10821-6 (2012) doi:10.1073/pnas.1201160109
- Zhu J et al. Examining Reaction Specificity in PvcB, a Source of Diversity in Isonitrile-Containing Natural Products. Biochemistry 54:2659-69 (2015) doi:10.1021/acs.biochem.5b00255
